PTPRR
Organism: Homo sapiens
Identifier: Q15256
Protein name: Receptor-type tyrosine-protein phosphatase R

Regulation collected from pathway and interaction resources:
MAPK1 (Mitogen-activated protein kinase 1) activates PTPRR [HINT, HPRD, HuRI, IntAct, Kinexus, Lit-BM-17, NetPath, PhosphoPoint, PhosphoSite, RLIMS-P, SIGNOR, SPIKE, Wang; PMID 10419510, 10601328, 16148006, 33961781, 9857190, 25241761, 11493009, 18083107, 26186194]
MAPK3 (Mitogen-activated protein kinase 3) activates PTPRR [HINT, HPRD, Kinexus, NetPath, PhosphoPoint, PhosphoSite, SIGNOR, SPIKE, Wang; PMID 10419510, 9857190, 10066421, 11493009, 18083107]
PRKACA (cAMP-dependent protein kinase catalytic subunit alpha) inhibits PTPRR [HPRD, PhosphoPoint, PhosphoSite, SIGNOR; PMID 10601328, 11749379]
MAPK7 (Mitogen-activated protein kinase 7) activates PTPRR [CancerCellMap, HPRD, NetPath, PhosphoPoint, Wang; PMID 12042304]
Signalling regulators without a cited paper, each activates PTPRR: GTF2F2, HAT1, HCK, KAT7 [Cui2007, Wang]
AR (Androgen receptor) regulates transcription of PTPRR [HTRIdb; PMID 20610535]
FOXP3 (Forkhead box protein P3) regulates transcription of PTPRR [HTRIdb; PMID 20554955]
Phosphorylation at Tyr44 by MAPK3 [KEA]; MAPK1 [KEA]
Phosphorylation at Tyr62 by MAPK3 [KEA]; MAPK1 [KEA]
Phosphorylation at Ser94 by PRKACA [KEA; PMID 10601328]
Phosphorylation at Thr116 by MAPK3 [KEA; PMID 11493009]; MAPK1 [KEA; PMID 11493009]
Phosphorylation at Ser339 by PRKACA [HPRD, KEA, SIGNOR; PMID 10601328]
Phosphorylation at Thr361 by MAPK3 [HPRD, KEA, PhosphoSite, SIGNOR; PMID 11493009, 9857190]; MAPK1 [HPRD, KEA, PhosphoSite, RLIMS-P, SIGNOR; PMID 11493009, 9857190]
Phosphorylation at Tyr370 by MAPK3 [KEA; PMID 18083107]; MAPK1 [KEA; PMID 18083107]

Intercellular roles and location: cell surface, extracellular, intracellular, plasma membrane, plasma membrane transmembrane, receptor, secreted, transmembrane
NetPath pathways: Epidermal growth factor receptor (EGFR); Follicle-stimulating hormone (FSH)